Roles of SIRT7 in cancer
Advances in Cellular Characterization of the Sirtuin Isoform, SIRT7. Di Wu, et al. Front Endocrinol (Lausanne). 2018;9:652. PMC6253933, F5

The roles of SIRT7 in cancer. (A,B) SIRT7 acts as an oncogene. (A) The disruption of DNA methylation and p53 activates miR-125b and miR-125a-5p to inhibit the expression of SIRT7. Overexpression of SIRT7 upregulates the expression of CDK1/cyclin D1 while downregulates the level of p21 and Beclin1 as well as promotes rRNA and protein synthesis by interaction with rRNA transcription complex to promote cancer cell growth. In addition, overexpression of SIRT7 can also upregulate Bcl-2 and NF-κB to repress cancer cell apoptosis. (B) ETS-like transcription factor 4 (ELK4) targets SIRT7 to promoters of many tumor suppressor genes for H3K18 deacetylation and leads to cancer cell growth and metastasis eventually. SIRT7 induces ERK1/2 phosphorylation and activated the Raf-MEK-ERK pathway to promote cancer cell growth. SIRT7 also reduces miR-34a expression by deacetylating H3K18Ac to decrease cancer cell apoptosis and DNA damage. Besides, SIRT7 reduces expression of E-cadherin by interaction with SIRT1 to promote EMT transition. (C) SIRT7 acts as a tumor suppressor. SIRT7 inactivates TGF-β signaling and represses epithelial-to-mesenchymal transition. SIRT7 also negatively regulates HIF1 and HIF2 transcription. Moreover, SIRT7 deacetylates Mothers against decapentaplegic homolog 4 (SMAD4) and promotes β-transducin repeat–containing protein 1 (β-TrCP1)-dependent degradation to inhibit tumor growth and metastasis.

Automatic matches of the figure's words to Homo sapiens gene names (unchecked): AN, SIRT7, CDH1, ZER1, CDK1, BTRCP1, SMAD4, ZEB1
